Crosstalk between complement and coagulation cascade in COVID-19: There are 3 major self-regulating and overlapping pathways of complement activation system
Curb complement to cure COVID-19. Abhigyan Satyam, et al. Clin Immunol. 2020 Dec;221:108603-108603. PMC7832239, F1

Crosstalk between complement and coagulation cascade in COVID-19: There are 3 major self-regulating and overlapping pathways of complement activation system. The classical pathway triggered by binding of SARS-CoV antigens with immunoglobulins (IgG or IgM) to form immune complexes, which bind to the complement component (C) 1 complex. These antibodies are not necessarily the ones produced in to response to the virus as naturally occurring antibodies are known to bind injured cells and activate complement []. The lectin pathway is activated by the binding of mannose-binding lectin (MBL) with the viral spike protein. The classical and lectin pathways lead to the formation of the C3 convertase (C4bC2a) of the classical/lectin pathways. The alternative pathway is uninterruptedly activated in plasma by hydrolysis of C3 which forms C3(H2O) and promptly engages factors B (B) and D (D) to form a C3 convertase [C3(H2O)Bb] of the alternative pathway. The C3 convertases cleave C3 into C3a, an anaphylotoxin, and C3b, which deposits on cell surfaces. Additionally, C3b contributes to the formation of the C5 convertases that cleave C5, producing the anaphylatoxin C5a that attracts and activates inflammatory leukocytes, and C5b. C5b initiates the late events of complement activation, leading to the formation of the C5b-9 membrane-attack complex (MAC). C3a and C5a are potent chemoattractants for neutrophils and monocytes. Activated neutrophils generate web-like extracellular traps (NETs), in a process recognized as NETosis, that surround components such as C3, properdin, factor D (D) and factor B (B) that activate the alternative complement pathway and engage an inflammation. MAC also induces endothelial damage and tissue injury. MAC-induced endothelial injury results in thrombosis which stimulates the release of serine proteases, such as thrombin and kallikrein. It was shown that thrombin [] and kallikrein [] is capable of activating complement system. Complement activation product C5a can be cleaved by thrombin in the absence of C3a []. Factor XII cleaves C1s and thereby activates the classical complement pathway []. These alterations amplify a crosstalk between complement and coagulation pathways. Such interactions among endothelial injury, NETosis, inflammation, hypercoagulability, and complement activation cause tissue damage, such as acute kidney injury (AKI), acute respiratory distress syndrome (ARDS), stroke, and are frequently accompanying with a thrombotic microangiopathy.

Candidate Homo sapiens genes, from OCR of the figure and alias matching: C3, C7, C9, C1S
Candidate Mus musculus genes, from OCR of the figure and alias matching: C3, H20, C7, C9
